# putative transport protein
KEGG ortholog K07085

[Functional classification]
  KEGG Orthology (KO) > Not Included in Pathway or Brite > Unclassified: signaling and cellular processes > Transport

[Genes in model organisms]
  Escherichia coli K-12 MG1655: ybjL, yidE

[Cross-references]
  COG: COG2985
  TC: 2.A.81
